Reaction: NAD+ + Formate <-> NADH + H+ + CO2 (SABIO-RK)

Candida boidinii: formate dehydrogenase (EC 1.17.1.9).
  NAD+ + Formate => H+ + NADH + CO2; rate law Michaelis-Menten; pH 7.5, 30 °C; Km(NAD+) 9e-05 M, concentration(Formate) 0.1667 M, concentration(NAD+) 0 to 0.00167 M
Candida boidinii: formate dehydrogenase (EC 1.17.1.9), FDH1 (O13437). Source: Purification and properties of formaldehyde dehydrogenase and formate dehydrogenase from Candida boidinii (PMID 1248477).
  Formate + NAD+ => NADH + CO2 + H+; rate law Michaelis-Menten; pH 7.5, 30 °C; concentration(NAD+) 0.00167 M, concentration(Formate) 0 to 0.1667 M, Km(Formate) 0.013 M
  NAD+ + Formate => CO2 + H+ + NADH; inhibited by Thiocyanate
  NAD+ + Formate => CO2 + H+ + NADH; inhibited by Cyanide; rate law Competitive inhibition; pH 7.5, 30 °C; Ki(Cyanide) 0.0001 M, concentration(NAD+) 0.00167 M, concentration(Cyanide) 1e-05 to 0.001 M, concentration(Formate) 0.03125 to 0.2 M